Caption: C3a/C3aR in kidney diseases. C3a/C3aR is related to disease development and severity in various glomerular diseases and tubulointerstitial injuries. However, in urinary tract infections, C3a/C3aR acts protective effect. IgAN, IgA nephropathy; MN, membranous nephropathy; FSGS, focal segmental glomerulosclerosis; LN, lupus nephritis; DKD, diabetic kidney disease.
Paper: The Complement C3a and C3a Receptor Pathway in Kidney Diseases. Shuang Gao, et al. Front Immunol. 2020;11:1875. PMC7461857, F3
Pathway figure: C3a/C3aR in kidney diseases
